(3R)-hydroxy-(14Z,17Z,20Z,23Z,26Z,29Z)-dotriacontahexaenoyl-CoA (cpd40753) in ModelSEED biochemistry

formula C53H82N7O18P3S, charge -4; SMILES CC/C=C\C/C=C\C/C=C\C/C=C\C/C=C\C/C=C\CCCCCCCCCC[C@@H](O)CC(=O)SCCNC(=O)CCNC(=O)[C@H](O)C(C)(C)COP(=O)([O-])OP(=O)([O-])OC[C@H]1O[C@@H](n2cnc3c(N)ncnc32)[C@H](O)[C@@H]1OP(=O)([O-])[O-]; InChIKey SNXAVBGPAGYISO-ALHQLESVSA-J

Synonyms: (3R,14Z,17Z,20Z,23Z,26Z,29Z)-3-hydroxydotriacontahexaenoyl-coenzyme A(4-); (R)-3-OH-C32:6(omega-3)-CoA(4-); (R)-3-hydroxy-(14Z,17Z,20Z,23Z,26Z,29Z)-dotriacontahexaenoyl-CoA(4-); (R)-3-hydroxy-(14Z,17Z,20Z,23Z,26Z,29Z)-dotriacontahexaenoyl-coenzyme A(4-); 3'-phosphonatoadenosine 5'-{3-[(3R)-3-hydroxy-4-({3-[(2-{[(3R,14Z,17Z,20Z,23Z,26Z,29Z)-3-hydroxydotriaconta-14,17,20,23,26,29-hexaenoyl]sulfanyl}ethyl)amino]-3-oxopropyl}amino)-2,2-dimethyl-4-oxobutyl] diphosphate}; D-3-hydroxy-(14Z,17Z,20Z,23Z,26Z,29Z)-dotriacontahexaenoyl-CoA(4-)

ChEBI 76502

Formed in:
- NADPH + H+ + 3-oxo-(14Z,17Z,20Z,23Z,26Z,29Z)-dotriacontahexaenoyl-CoA <=> NADP + (3R)-hydroxy-(14Z,17Z,20Z,23Z,26Z,29Z)-dotriacontahexaenoyl-CoA (rxn51023)
Consumed in:
- (3R)-hydroxy-(14Z,17Z,20Z,23Z,26Z,29Z)-dotriacontahexaenoyl-CoA <=> H2O + (2E,14Z,17Z,20Z,23Z,26Z,29Z)-dotriacontaheptaenoyl-CoA (rxn51024)